EC 2.3.1.279: long-chain-acyl-CoA--trehalose acyltransferase

Class: Transferases (EC 2.-.-.-) > Acyltransferases (EC 2.3.-.-) > Transferring groups other than amino-acyl groups (EC 2.3.1.-)
Reaction catalysed:
- a long-chain fatty acyl-CoA + alpha,alpha-trehalose = a 2-O-(long-chain fatty acyl)-alpha,alpha-trehalose + CoA
Rhea reactions: a long-chain fatty acyl-CoA + alpha,alpha-trehalose = a 2-O-(long-chain fatty acyl)-alpha,alpha-trehalose + CoA (RHEA:58044)
Comments:
- The enzyme, characterized from the bacterium Mycobacterium tuberculosis, participates in the biosynthesis of polyacyltrehalose (PAT), a pentaacylated, trehalose-based glycolipid found in the cell wall of pathogenic strains.
- The enzyme catalyzes two successive activities - it first transfers an acyl (often palmitoyl) group to position 2, followed by the transfer of a mycolipenyl group to position 3 (see EC 2.3.1.278).

Swiss-Prot proteins (2 in 2 organisms):
- Mycobacterium tuberculosis (strain ATCC 25618 / H37Rv): papA3 (P9WIK5)
- Mycobacterium tuberculosis (strain CDC 1551 / Oshkosh): papA3 (P9WIK4)
